A biochemical reaction

Equation:
2-Quinolinecarboxylic acid + Acceptor + H2O <=> 4-Hydroxy-2-quinolinecarboxylic acid + Reduced acceptor

Compounds:
  H2O (C00001, H2O)
  Acceptor (C00028)
  Reduced acceptor (C00030)
  4-Hydroxy-2-quinolinecarboxylic acid (C01717, C10H7NO3)
  2-Quinolinecarboxylic acid (C06325, C10H7NO2)

Substrate-product pairs:
  4-Hydroxy-2-quinolinecarboxylic acid / 2-Quinolinecarboxylic acid (RC00046)

Name of this reaction: 2-quinolinecarboxylic acid:acceptor 4-oxidoreductase (hydroxylating)
KEGG reaction R03687

Enzymes:
  quinaldate 4-oxidoreductase (EC 1.3.99.18)

Cross-references:
  RHEA: 16700
